# 2'-hydroxybiphenyl-2-sulfinate desulfinase
KEGG ortholog K05977
Symbol: dszB
EC: 3.13.1.3

[Functional classification]
* KEGG Orthology (KO) > Not Included in Pathway or Brite > Unclassified: metabolism > Enzymes with EC numbers
* Enzymes > 3. Hydrolases > 3.13  Acting on carbon-sulfur bonds > 3.13.1  Acting on carbon-sulfur bonds > 3.13.1.3  2'-hydroxybiphenyl-2-sulfinate desulfinase

[Cross-references]
* COG: COG0715
* GO: 0018740

[References]
* Piddington CS et al. Sequence and molecular characterization of a DNA region encoding the dibenzothiophene desulfurization operon of Rhodococcus sp. strain IGTS8. Appl Environ Microbiol 61:468-75 (1995) PMID:7574582
